L-methionine biosynthesis via de novo pathway in Saccharolobus islandicus (strain L.S.2.15 / Lassen #1) (Sulfolobus islandicus)

Class: Amino-acid biosynthesis

Member: Methionine synthase, gene metE (LS215_1824), UniProt C3MR07, EC 2.1.1.-
  Cofactors: Zn(2+)
  Function: Catalyzes the transfer of a methyl group to L-homocysteine resulting in methionine formation. The physiological methyl donor is unknown.
  Evidence for the pathway: by sequence model
